Receptor: Wnt3a
Organism: Mus musculus
Protein name: Protein Wnt-3a

Ligands in cell-cell communication lists:
- A0A0R4J001: listed by OmniPath ligrecextra; inhibition
- B1ASC1: listed by OmniPath ligrecextra; stimulation
- Cer1 (Cerberus): listed by OmniPath ligrecextra; inhibition
- Dkk1 (Dickkopf-related protein 1): listed by OmniPath ligrecextra; inhibition; PMID 19339249, 11448771, 17804805, 22807036
- Dkk2 (Dickkopf-related protein 2): listed by OmniPath ligrecextra; inhibition
- Dkk4 (Dickkopf-related protein 4): listed by OmniPath ligrecextra; inhibition
- Draxin (Draxin): listed by OmniPath ligrecextra; inhibition
- Frzb (Secreted frizzled-related protein 3): listed by OmniPath ligrecextra; inhibition; PMID 17462603
- Igfbp4 (Insulin-like growth factor-binding protein 4): listed by OmniPath ligrecextra; inhibition
- Notum (Palmitoleoyl-protein carboxylesterase NOTUM): listed by OmniPath ligrecextra; inhibition
- Porcn (Protein-serine O-palmitoleoyltransferase porcupine): listed by OmniPath ligrecextra; stimulation; PMID 20826466, 35831507, 10866835
- Rspo2 (R-spondin-2): listed by OmniPath ligrecextra; stimulation
- Rspo3 (R-spondin-3): listed by OmniPath ligrecextra; stimulation
- Rspo4 (R-spondin-4): listed by OmniPath ligrecextra; stimulation
- Serpinf1 (Pigment epithelium-derived factor): listed by OmniPath ligrecextra; inhibition
- Sfrp1 (Secreted frizzled-related protein 1): listed by OmniPath ligrecextra; inhibition; PMID 17462603
- Sfrp2 (Secreted frizzled-related protein 2): listed by OmniPath ligrecextra; inhibition; PMID 17462603
- Sfrp4 (Secreted frizzled-related sequence protein 4): listed by OmniPath ligrecextra; inhibition
- Sost (Sclerostin): listed by OmniPath ligrecextra; inhibition
- Sostdc1 (Sclerostin domain-containing protein 1): listed by OmniPath ligrecextra; inhibition
- Wif1 (Wnt inhibitory factor 1): listed by OmniPath ligrecextra; inhibition; PMID 19755491